Organism: Escherichia coli K-12 MG1655
General function: negative regulation of chromosome organization

Gene Ontology
Function: integral component of membrane; negative regulation of chromosome organization; plasma membrane

Protein: UPF0208 membrane protein YfbV (yfbV, b2295, UniProt P0A8D9)